Organism: Homo sapiens
Source: HGNC, mainclass

Members (8):
1. BMERB1, EHBP1, EHBP1L1, MICAL1, MICAL2, MICAL3, MICALL1, MICALL2

Category: Bivalent Mical/EHBP Rab binding domain containing